10-nitro-oleic acid
Rattus norvegicus, Comparative Toxicogenomics Database, MeSH C521487

Interactions in context:
- PTGR1 protein inhibits the reaction [10-nitro-oleic acid analog results in increased expression of HOX1 protein] (PMID 23878198)
- 15-ketoprostaglandin E2 inhibits the reaction [PTGR1 protein results in increased reduction of 10-nitro-oleic acid analog] (PMID 23878198)
- Dithionitrobenzoic Acid inhibits the reaction [PTGR1 protein results in increased reduction of 10-nitro-oleic acid analog] (PMID 23878198)
- Indomethacin inhibits the reaction [PTGR1 protein results in increased reduction of 10-nitro-oleic acid analog] (PMID 23878198)
- PTGR1 protein results in increased reduction of 10-nitro-oleic acid analog (PMID 23878198)
